Mammary gland development: pregnancy and lactation - stage 3 of 4
Homo sapiens pathway, WikiPathways WP2817
Classified as: regulatory pathway; milk secreting cell

The secondary mammary gland can be inactive or active. It becomes active during pregnancy and lactation, when there is a formation of alveoli, the structure responsible for milk production. 
There are four signal inputs for the mammary gland development during pregnancy and lactation: (1) prolactin receptor (PRLR), (2) epidermal growth factor receptors (EGFR aka ERBB1, ERBB2, ERBB3 and ERBB4), (3) estrogen receptors (ESR1 and ESR2) and (4) progesterone receptor (PGR).
In the first case, PRL binds to PRLR, allowing its phosphorylation by JAK2, and the consequent coupling of STAT5 1. JAK2 phosphorylates STAT5, allowing its migration to nucleus. STAT5 target genes are related to proliferation (TNFSF11, CCND1), differentiation (CSN2, WFDC, ELF5, GJB2) and survival (BCL2L1) 1. CEBPA and CEBPB are related to the balance between proliferation and differentiation of epithelial cells 2. The TNFSF11/ TNFRSF11A pathway is associated with proliferation 1. MYC, galanin and PTPN1 are regulators of the JAK2/STAT5 pathway and UFS are implicated in cell cycle control 1 3 4 5.
In the second case, NRG binds to one of its receptors (ERBB1, ERBB2, ERBB3 or ERBB4) and the signal is transmitted  by ERBB4  to  STAT5, from where it follows as described above 1. ERBB4 substitutes JAK2 by phosphorylating STAT5.
Finally, in the last two cases, estrogen binds to its receptors, ESR1 and ESR2, and stimulates PGR 1. ESR1, ESR2 and PGR are associated with proliferation. ESR1 also affects adhesion through induction of TTC9, which interacts with TPM3 (a protein associated with actin filaments), playing a role in involution 6.
PNCK appears to negatively regulate EGFR and MAPK signaling during pregnancy 7. ATP2C2 is co-expressed with the component of calcium influx channel encoded by ORAI1.  Together, they regulate Ca2+ uptake, influencing differentiation and supporting the large calcium transport requirements for milk secretion during lactation 8.

Interactions (the order is not curated; it follows the arrows of the diagram):
1. [Embryonic development] leads to [Puberty]
2. [Puberty] leads to [Pregnancy and lactation]
3. [Pregnancy and lactation] leads to [Involution]
4. (CEBPA, CEBPB) leads to CSN2 (PMID 9513715)
5. YY1 leads to CSN2 (PMID 9513715)
6. PNCK inhibits EGFR (PMID 18562482)
7. EGFR leads to (MAPK1, MAPK8, MAPK10, MAPK12, MAPK14, MAPK3, MAPK9 (HDGFL2), MAPK11, MAPK13 (DLGAP4)) (PMID 18562482)
8. CEBPB leads to Proliferation (dashed line; PMID 9513715)
9. CEBPB inhibits CEBPA (PMID 9513715)
10. CEBPA leads to Differentiation (dashed line; PMID 9513715)
11. PTPN1 inhibits (STAT5A, STAT5B) (PMID 23154416)
12. PTPN1 inhibits PGR (dashed line; PMID 23154416)
13. (STAT5A, STAT5B) stimulates CSN2 (PMID 16231422)
14. (STAT5A, STAT5B) stimulates (PI3, WFDC5, SLPI, WFDC2, WFDC8, WFDC11) (PMID 16231422)
15. (STAT5A, STAT5B) stimulates ELF5 (PMID 16231422)
16. (STAT5A, STAT5B) stimulates GJB2 (PMID 16231422)
17. (STAT5A, STAT5B) stimulates BCL2L1 (PMID 16231422)
18. (STAT5A, STAT5B) stimulates TNFSF11 (PMID 16231422)
19. (STAT5A, STAT5B) stimulates CCND1 (PMID 16231422)
20. ELF5 leads to (PI3, WFDC5, SLPI, WFDC2, WFDC8, WFDC11) (PMID 16231422)
21. GJB2 leads to none (dashed line)
22. BCL2L1 leads to BCL2L1 (dashed line)
23. TNFSF11 leads to TNFRSF11A (PMID 16231422)
24. TNFRSF11A leads to CHUK (PMID 16231422)
25. CHUK leads to NFKB1:RELA (CLDN6):NFKB2:RELB:REL (TFPI2) complex (PMID 16231422)
26. NFKB1:RELA (CLDN6):NFKB2:RELB:REL (TFPI2) complex leads to CCND1 (PMID 16231422)
27. PGR leads to TNFRSF11A (dashed line; PMID 16231422)
28. GAL leads to PRL (PMID 16231422)
29. PRL leads to PRLR (PMID 16231422)
30. PRLR leads to (MAPK1, MAPK8, MAPK10, MAPK12, MAPK14, MAPK3, MAPK9 (HDGFL2), MAPK11, MAPK13 (DLGAP4)) (PMID 16231422)
31. PRLR leads to (STAT5A, STAT5B) (PMID 16231422)
32. NR3C1 leads to CSN2 (PMID 9513715)
33. NR3C1 leads to (PI3, WFDC5, SLPI, WFDC2, WFDC8, WFDC11) (PMID 9513715)
34. NRG1 leads to EGFR (PMID 16231422)
35. NRG1 leads to ERBB2 (PMID 16231422)
36. NRG1 leads to ERBB3 (PMID 16231422)
37. NRG1 leads to ERBB4 (PMID 16231422)
38. ERBB4 leads to (STAT5A, STAT5B) (PMID 16231422)
39. (NFIA, NFIC, NFIB, NFIX) leads to (PI3, WFDC5, SLPI, WFDC2, WFDC8, WFDC11) (PMID 9513715)
40. GAL leads to (STAT5A, STAT5B) (PMID 16231422)
41. ATP2C2 -- ORAI1 (PMID 23840669)
42. MYC stimulates (STAT5A, STAT5B) (PMID 15689376)
43. MYC inhibits CAV1 (PMID 15689376)
44. MYC stimulates USF1 (PMID 12907752)
45. (STAT5A, STAT5B) leads to (STAT5A, STAT5B) (dashed line)
46. CAV1 inhibits JAK2 (PMID 16231422)
47. JAK2 leads to (STAT5A, STAT5B)
48. JAK2 leads to PRLR (PMID 16231422)
49. USF2 stimulates EIF4E (PMID 12907752)
50. USF2 stimulates EIF4G1 (PMID 12907752)
51. USF2 leads to Oxytocin (dashed line; PMID 12907752)
52. Estrogen leads to ESR1 (PMID 16231422)
53. Estrogen leads to ESR2 (PMID 16231422)
54. ESR1 stimulates TTC9 (PMID 22917536)
55. ESR1 stimulates PGR (PMID 16231422)
56. TTC9 leads to TPM3 (PMID 22917536)
57. TPM3 leads to [Involution] (dashed line)
58. ESR2 stimulates PGR (PMID 16231422)
59. Progesterone leads to PGR (PMID 16231422)

Also drawn, without a connecting line: MAPK

Genes and proteins (62): ORAI1, ERBB2, CCND1, PGR, YY1, PRL, GAL, NFIA, TTC9, TPM3, BCL2L1, TNFSF11, EGFR, EIF4E, MYC, PNCK, PTPN1, ELF5, CHUK, CAV1, MAPK1, ESR2, JAK2, GJB2, USF1, ERBB4, NRG1, ERBB3, CSN2, ESR1, USF2, CEBPA, EIF4G1, CEBPB, ATP2C2, NR3C1, TNFRSF11A, PRLR, STAT5A, STAT5B, PI3, WFDC5, SLPI, WFDC2, WFDC8, WFDC11, NFKB1, CLDN6, NFKB2, RELB, TFPI2, NFIC, NFIB, NFIX, MAPK8, MAPK10, MAPK12, MAPK14, MAPK3, HDGFL2, MAPK11, DLGAP4

Metabolites: Estrogen (CHEBI:4903), Oxytocin (Wikidata Q169960), Progesterone (CHEBI:17026)

Linked pathways: Puberty; Involution; Pregnancy and lactation; Embryonic development
Diagram labels: Mammary gland development pathway; MAPK signaling; Milk proteins; NFI; NFKB; Gap junction; Mitochondria
Notes on components:
- GAL: "Galanin" originally
- EGFR: "ERBB1" originally
- CHUK: "IKKA" originally
References:
- Cross BM et al. (2013) SPCA2 regulates Orai1 trafficking and store independent Ca2+ entry in a model of lactation. PLoS One. PMID 23840669
- Hennighausen L et al. (2005) Information networks in the mammary gland. Nat Rev Mol Cell Biol. PMID 16231422
- Deb TB et al. (2008) Pregnancy-upregulated nonubiquitous calmodulin kinase induces ligand-independent EGFR degradation. Am J Physiol Cell Physiol. PMID 18562482
- Blakely CM et al. (2005) Developmental stage determines the effects of MYC in the mammary epithelium. Development. PMID 15689376
- Milani ES et al. (2013) Protein tyrosine phosphatase 1B restrains mammary alveologenesis and secretory differentiation. Development. PMID 23154416
- Rosen JM et al. (1998) Composite response elements mediate hormonal and developmental regulation of milk protein gene expression. Biochem Soc Symp. PMID 9513715
- Shrestha S et al. (2012) The local microenvironment instigates the regulation of mammary tetratricopeptide repeat domain 9A during lactation and involution through local regulation of the activity of estrogen receptor α. Biochem Biophys Res Commun. PMID 22917536
- Hadsell DL et al. (2003) Diminished milk synthesis in upstream stimulatory factor 2 null mice is associated with decreased circulating oxytocin and decreased mammary gland expression of eukaryotic initiation factors 4E and 4G. Mol Endocrinol. PMID 12907752